pkd1b (ZFIN:ZDB-GENE-100707-2)
GO-CAM causal activity model. Organism: Danio rerio.

Annotated activities:
- pkd1b acts causally upstream of or within lymphangiogenesis [PMID 24767999]
- pkd1b acts causally upstream of or within regulation of collagen biosynthetic process [PMID 20335443]